Slurp2
Organism: Mus musculus
Protein name: Secreted Ly-6/uPAR domain-containing protein 2

Receptors in cell-cell communication lists:
Chrna1 (Acetylcholine receptor subunit alpha): listed by CellChatDB v2, OmniPath ligrecextra; SLURP signalling; secreted signaling; KEGG: mmu04080
Chrna2 (Neuronal acetylcholine receptor subunit alpha-2): listed by CellChatDB v2, OmniPath ligrecextra; SLURP signalling; secreted signaling; KEGG: mmu04080
Chrna3 (Neuronal acetylcholine receptor subunit alpha-3): listed by CellChatDB v2, OmniPath ligrecextra; SLURP signalling; secreted signaling; KEGG: mmu04080; PMID 27485575
Chrna4 (Neuronal acetylcholine receptor subunit alpha-4): listed by CellChatDB v2, OmniPath ligrecextra; SLURP signalling; secreted signaling; KEGG: mmu04080; PMID 27485575
Chrna5 (Neuronal acetylcholine receptor subunit alpha-5): listed by CellChatDB v2, OmniPath ligrecextra; SLURP signalling; secreted signaling; KEGG: mmu04080
Chrna6 (Neuronal acetylcholine receptor subunit alpha-6): listed by CellChatDB v2, OmniPath ligrecextra; SLURP signalling; secreted signaling; KEGG: mmu04080
Chrna7 (Neuronal acetylcholine receptor subunit alpha-7): listed by CellChatDB v2, OmniPath ligrecextra; SLURP signalling; secreted signaling; KEGG: mmu04080; PMID 27485575
Chrnb1 (Acetylcholine receptor subunit beta): listed by CellChatDB v2, OmniPath ligrecextra; SLURP signalling; secreted signaling; KEGG: mmu04080
Chrnb3 (Neuronal acetylcholine receptor subunit beta-3): listed by CellChatDB v2, OmniPath ligrecextra; SLURP signalling; secreted signaling; KEGG: mmu04080
Chrnb4 (Neuronal acetylcholine receptor subunit beta-4): listed by CellChatDB v2, OmniPath ligrecextra; SLURP signalling; secreted signaling; KEGG: mmu04080; PMID 27485575
Chrnd (Acetylcholine receptor subunit delta): listed by CellChatDB v2, OmniPath ligrecextra; SLURP signalling; secreted signaling; KEGG: mmu04080
Chrne (Acetylcholine receptor subunit epsilon): listed by CellChatDB v2, OmniPath ligrecextra; SLURP signalling; secreted signaling; KEGG: mmu04080
A0A1B0GRL8: listed by OmniPath ligrecextra
Chrna10: listed by CellChatDB v2; SLURP signalling; secreted signaling; KEGG: mmu04080
Chrna9: listed by CellChatDB v2; SLURP signalling; secreted signaling; KEGG: mmu04080
Chrnb2 (Neuronal acetylcholine receptor subunit beta-2): listed by CellChatDB v2; SLURP signalling; secreted signaling; KEGG: mmu04080
Chrng (Acetylcholine receptor subunit gamma): listed by CellChatDB v2; SLURP signalling; secreted signaling; KEGG: mmu04080
D3Z2J9: listed by OmniPath ligrecextra
F8VQK4: listed by OmniPath ligrecextra